Pathway figure: Hepatic bile acid metabolism
Paper: Bile Acid Signaling in Inflammatory Bowel Diseases. Stefano Fiorucci, et al. Dig Dis Sci. 2021;66(3):674-693. PMC7935738, Fig. 1
Candidate Homo sapiens genes, from OCR of the figure and alias matching: CYP7A1, CYP27A1, FGFR4

Caption: Hepatic bile acid metabolism. a Bile acids are synthesized in the liver from cholesterol by two metabolic pathways known as the classical (or neutral) and the alternative (acidic) pathway. In the classical pathway, cholesterol is metabolized to 7α-hydroxycholesterol by CYP7A1 and then to CA by CYP8A1 or to CDCA by CYP27A1. On the other hand, in the acid pathway, CYP27A1 converts cholesterol into 27-hydroxycholesterol which is then metabolized by CYP7B1 into CDCA. The entero-hepatic circulation of bile acids is mediated by several bile acid transporters in the liver and intestine and regulated by the FXR/SHP and FGF19/FGFR4 pathways. After their synthesis, primary bile acids are excreted into bile through the bile salt export pump (BSEP). b After secretion in the duodenum majority of BA are transported back to the liver through the portal blood. BAs are reabsorbed in the liver by NTCP. In the hepatocyte, other transporters including MRP2 on the canalicular membrane and MRP3/MRP4, OSTα/OSTβ on the basolateral membrane are also capable of BA transport into systemic circulation. c Finally, BAs are also filtered by the glomeruli and then reabsorbed in renal tubules, again limiting their renal loss. ASBT sodium-dependent bile acid transporter, BSEP bile salt export pump, FGF15 fibroblast growth factor 15, FGF-R4 FGF receptor 4, MDR2 multidrug resistance protein 2, MRP2/3/4 multidrug resistance-associated protein 2/3/4, NTCP sodium taurocholate co-transporting polypeptide, OSTα/β organic solute transporter α/β, SHP small heterodimer partner
